Tryptophan metabolism in Escherichia coli HS
Subsystem of iEcHS_1320, a genome-scale metabolic model of Escherichia coli HS. It holds 1 reaction and 1 gene.

1. Tryptophan transaminase, EC 2.6.1.27
   2-Oxoglutarate + L-Tryptophan <=> L-Glutamate + Indolepyruvate C11H8NO3  (cytosol)
   Genes: tyrB [EcHS_A4294]